Organism: Homo sapiens

Regulation collected from pathway and interaction resources:
KASH5+SPAG4+SUN1+SUN2+SUN3+SUN5+SYNE1+SYNE2+SYNE3+SYNE4 complex activates [this complex] [SIGNOR; PMID 28831067]
XPOT (Exportin-T) activates [this complex] [SIGNOR; PMID 9660920]

Intercellular roles and location: intracellular

Target: AAAS+AHCTF1+GLE1+NDC1+NUP107+NUP133+NUP153+NUP155+NUP160+NUP188+NUP205+NUP210+NUP214+NUP35+NUP37+NUP42+NUP43+NUP50+NUP54+NUP58+NUP62+NUP85+NUP88+NUP93+NUP98+POM121+RAE1+RANBP2+SEC13+SEH1L+TPR
Identifier: complex of O15504_O75694_P12270_P35658_P37198_P49790_P49792_P52948_P55735_P57740_P78406_Q12769_Q53GS7_Q5SRE5_Q7Z3B4_Q8N1F7_Q8NFH3_Q8NFH4_Q8NFH5_Q8TEM1_Q8WUM0_Q8WYP5_Q92621_Q96EE3_Q96HA1_Q99567_Q9BTX1_Q9BVL2_Q9BW27_Q9NRG9_Q9UKX7